Reaction: L-aspartate + O2 = Iminoaspartate + H(+) + H2O2
Mass and charge balanced.
Compounds:
- L-aspartate (MNXM1364497; chebi:29991), C4H6NO4, charge -1, SMILES [NH3+][C@@H](CC(=O)[O-])C(=O)[O-]
- O2 (MNXM735438; chebi:15379), O2, charge 0, SMILES O=O
- Iminoaspartate (MNXM1370455; biggM:iasp), C4H3NO4, charge -2, SMILES [H]/N=C(/CC(=O)[O-])C(=O)[O-]
- H(+) (MNXM1; mnx:PROTON), H, charge 1, SMILES [H+]
- H2O2 (MNXM732620; chebi:16240), H2O2, charge 0, SMILES [H]OO[H]

The same reaction in each source database:
- BiGG: H+ + Hydrogen peroxide + Iminoaspartate = L-Aspartate + O2 O2
- BiGG: Hydrogen peroxide + Iminoaspartate = L-Aspartate + O2 O2
- VMH: O2 + L-aspartate => h + Hydrogen peroxide + Iminoaspartate

Names: L-aspartate oxidase
EC numbers: 1.4.3.16 (L-aspartate oxidase)
Source identifiers: BiGG ASPO6, BiGG ASPO6_1, VMH ASPO6
MetaNetX MNXR198893
